(25S)-3alpha,7alpha-Dihydroxy-5beta-cholestanoyl-CoA (cpd17483) in ModelSEED biochemistry

formula C48H76N7O19P3S, charge -4; SMILES C[C@H](CCC[C@H](C)C(=O)SCCNC(=O)CCNC(=O)[C@H](O)C(C)(C)COP(=O)([O-])OP(=O)([O-])OC[C@H]1O[C@@H](n2cnc3c(N)ncnc32)[C@H](O)[C@@H]1OP(=O)([O-])[O-])[C@H]1CC[C@H]2[C@@H]3[C@H](O)C[C@@H]4C[C@H](O)CC[C@]4(C)[C@H]3CC[C@]12C; InChIKey SBYLHTNKEWSLBA-WKKPLVHGSA-J

KEGG C17346; MetaCyc CPD-10588

Formed in:
- (25R)-3alpha,7alpha-Dihydroxy-5beta-cholestanoyl-CoA <=> (25S)-3alpha,7alpha-Dihydroxy-5beta-cholestanoyl-CoA (rxn14274, EC 5.1.99.4)
Consumed in:
- A + (25S)-3alpha,7alpha-Dihydroxy-5beta-cholestanoyl-CoA <=> 3alpha,7alpha-Dihydroxy-5beta-cholest-24-enoyl-CoA + AH2 (rxn14015, EC 1.17.99.3)
- (25S)-3alpha,7alpha-Dihydroxy-5beta-cholestanoyl-CoA + Acceptor <=> (24E)-3alpha,7alpha-dihydroxy-5beta-cholest-24-enoyl-CoA + Donor-H2 (rxn25883)